Curated lipid reactions of one Ovis aries enzyme (SwissLipids):

1. O2 + prostaglandin E2 + reduced [NADPH—hemoprotein reductase] => 20-hydroxy prostaglandin E2 + H+ + H2O + oxidized [NADPH—hemoprotein reductase] (RHEA:52489)

This is CYP4F21 (Prostaglandin E2 omega-hydroxylase CYP4F21, Q9GLL1), Ovis aries.